Class: enzyme

Members:
- cyclin dependent kinase 1: CDK1 (cyclin dependent kinase 1)
- cyclin dependent kinase 2: CDK2 (cyclin dependent kinase 2)
- cyclin dependent kinase 3: CDK3 (cyclin dependent kinase 3)

Target family: CDK1 subfamily